Pathway figure: Worker Honeybee Fat Body Proteome Is Extensively Remodeled Preceding a Major Life-History Transition
Paper: The Worker Honeybee Fat Body Proteome Is Extensively Remodeled Preceding a Major Life-History Transition. Queenie W. T. Chan, et al. PLoS One. 2011;6(9):e24794. PMC3182174, F3
Automatic matches of the figure's words to Mus musculus gene names (unchecked): tk, fa, pk, pc

Caption: The model integrates findings on protein abundance from the low strain control bees and metabolic connections described in the literature (see text for details). Plus sign: higher abundance in 9-day-old vs 11-day-old bees. Minus sign: lower abundance in 9-day-old vs 11-day-old bees. Solid arrows: enzyme (shown in orange) showed age-dependent abundance differences. Dashed arrows: no evidence found in the present data but connections are supported by vertebrate studies. The model proposes a shift from lipogenesis to lipid degradation and higher oxidative phosphorylation with increasing age. SDH: sorbitol dehydrogenase; ADH: alcohol dehydrogenase; DHAkinase: dihydroxyacetone kinase; TK: transketolase; PK: pyruvate kinase; PC: pyruvate carboxylase; MDH: malate dehydrogenase; ACL: ATP-citrate lyase; ECH: enoyl CoA hydratase; ETF: electron trasfer flavoprotein; UcCR: Ubiquinol-cytochrome C reductase; AK: adenylate kinase; PPP: pentose phosphate pathway; FA degradation: fatty acid degradation; Ox. Phos: oxidative phosphorylation; PPP: pentose phosphate cycle; FA: fatty acid; grey circle: mitochondrium.
